Reaction catalysed:
- L-methionine + ATP + H2O = S-adenosyl-L-methionine + phosphate + diphosphate
Rhea reactions: L-methionine + ATP + H2O = S-adenosyl-L-methionine + phosphate + diphosphate (RHEA:21080)
Cofactors recorded on its proteins: Mg(2+) (786), K(+) (734), Mn(2+) (86), Co(2+) (86), NH4(+) (3)
Pathways recorded on its proteins:
- Amino-acid biosynthesis; S-adenosyl-L-methionine biosynthesis; S-adenosyl-L-methionine from L-methionine (786)

- Methanothrix thermoacetophila (strain DSM 6194 / JCM 14653 / NBRC 101360 / PT) (Methanosaeta thermophila): mat (A0B742)
- Methylibium petroleiphilum (strain ATCC BAA-1232 / LMG 22953 / PM1): metK (A2SKW6)
- Methylobacillus flagellatus (strain ATCC 51484 / DSM 6875 / VKM B-1610 / KT): metK (Q1H4X2)
- Methylobacterium nodulans (strain LMG 21967 / CNCM I-2342 / ORS 2060): metK (B8IST7)
- Methylobacterium radiotolerans (strain ATCC 27329 / DSM 1819 / JCM 2831 / NBRC 15690 / NCIMB 10815 / 0-1): metK (B1M4Z8)
- Methylobacterium sp. (strain 4-46): metK (B0UPH0)
- Methylococcus capsulatus (strain ATCC 33009 / NCIMB 11132 / Bath): metK (Q60CG7)
- Methylorubrum extorquens (strain CM4 / NCIMB 13688) (Methylobacterium extorquens): metK (B7KW92)
- Methylorubrum extorquens (strain PA1) (Methylobacterium extorquens): metK (A9W731)
- Methylorubrum populi (strain ATCC BAA-705 / NCIMB 13946 / BJ001) (Methylobacterium populi): metK (B1ZKT6)
- Microcystis aeruginosa (strain NIES-843 / IAM M-2473): metK (B0JUH1)
- Moorella thermoacetica (strain ATCC 39073 / JCM 9320): metK (Q2RK28)
- Mus musculus (Mouse): Mat1a (Q91X83), Mat2a (Q3THS6)
- Musa acuminata (Banana) (Musa cavendishii): METK (O22338)
- Mycobacterium avium (strain 104): metK (A0QI26)
- Mycobacterium bovis (strain ATCC BAA-935 / AF2122/97): metK (Q7U051)
- Mycobacterium bovis (strain BCG / Pasteur 1173P2): metK (A1KII1)
- Mycobacterium bovis (strain BCG / Tokyo 172 / ATCC 35737 / TMC 1019): metK (C1AN37)
- Mycobacterium leprae (strain Br4923): metK (B8ZUM2)
- Mycobacterium leprae (strain TN): metK (Q9CCQ4)
- Mycobacterium marinum (strain ATCC BAA-535 / M): metK (B2HP50)
- Mycobacterium sp. (strain JLS): metK (A3PZ71)
- Mycobacterium sp. (strain KMS): metK (A1UFL0)
- Mycobacterium sp. (strain MCS): metK (Q1B9F3)
- Mycobacterium tuberculosis (strain ATCC 25177 / H37Ra): metK (A5U294)
- Mycobacterium tuberculosis (strain ATCC 25618 / H37Rv): metK (P9WGV1)
- Mycobacterium tuberculosis (strain CDC 1551 / Oshkosh): metK (P9WGV0)
- Mycobacterium ulcerans (strain Agy99): metK (A0PPJ8)
- Mycolicibacterium gilvum (strain PYR-GCK) (Mycobacterium gilvum (strain PYR-GCK)): metK (A4TBZ0)
- Mycolicibacterium paratuberculosis (strain ATCC BAA-968 / K-10) (Mycobacterium paratuberculosis): metK (Q741G5)
- Mycolicibacterium smegmatis (Mycobacterium smegmatis): metK (Q7WYN1)
- Mycolicibacterium smegmatis (strain ATCC 700084 / mc(2)155) (Mycobacterium smegmatis): metK (A0QWT3)
- Mycolicibacterium vanbaalenii (strain DSM 7251 / JCM 13017 / BCRC 16820 / KCTC 9966 / NRRL B-24157 / PYR-1) (Mycobacterium vanbaalenii): metK (A1T8H7)
- Mycoplasma capricolum subsp. capricolum (strain California kid / ATCC 27343 / NCTC 10154): metK (Q2SS11)
- Mycoplasma mycoides subsp. mycoides SC (strain CCUG 32753 / NCTC 10114 / PG1): metK (Q6MTB6)
- Mycoplasmoides genitalium (strain ATCC 33530 / DSM 19775 / NCTC 10195 / G37) (Mycoplasma genitalium): metK (P47293)
- Mycoplasmoides pneumoniae (strain ATCC 29342 / M129 / Subtype 1) (Mycoplasma pneumoniae): metK (P78003)
- Mycoplasmopsis pulmonis (strain UAB CTIP) (Mycoplasma pulmonis): metK (Q98PM0)
- Mycoplasmopsis synoviae (strain 53) (Mycoplasma synoviae): metK (Q4A5F4)
- Myxococcus xanthus: metK (Q84FD3)
- Myxococcus xanthus (strain DK1622): metK (Q1CY83)
- Natronomonas pharaonis (strain ATCC 35678 / DSM 2160 / CIP 103997 / JCM 8858 / NBRC 14720 / NCIMB 2260 / Gabara) (Halobacterium pharaonis): mat (Q3IQF5)
- Neisseria gonorrhoeae (strain ATCC 700825 / FA 1090): metK (Q5FAC0)
- Neisseria gonorrhoeae (strain NCCP11945): metK (B4RQ36)
- Neisseria meningitidis serogroup A / serotype 4A (strain DSM 15465 / Z2491): metK (Q9JVV6)
- Neisseria meningitidis serogroup B (strain ATCC BAA-335 / MC58): metK (Q9JY09)
- Neisseria meningitidis serogroup C (strain 053442): metK (A9M1V8)
- Neisseria meningitidis serogroup C / serotype 2a (strain ATCC 700532 / DSM 15464 / FAM18): metK (A1KS98)
- Neurospora crassa (strain ATCC 24698 / 74-OR23-1A / CBS 708.71 / DSM 1257 / FGSC 987): eth-1 (P48466)
- Nicotiana tabacum (Common tobacco): SAMS1 (Q9M7K8), SAMS2 (Q6SYB9)
- Nitratidesulfovibrio vulgaris (strain ATCC 29579 / DSM 644 / CCUG 34227 / NCIMB 8303 / VKM B-1760 / Hildenborough) (Desulfovibrio vulgaris): metK (Q729A3)
- Nitratidesulfovibrio vulgaris (strain DP4) (Desulfovibrio vulgaris): metK (A1VBJ1)
- Nitratidesulfovibrio vulgaris (strain DSM 19637 / Miyazaki F) (Desulfovibrio vulgaris): metK (B8DSC3)
- Nitratiruptor sp. (strain SB155-2): metK (A6Q1Z8)
- Nitrobacter hamburgensis (strain DSM 10229 / NCIMB 13809 / X14): metK (Q1QJR5)
- Nitrosococcus oceani (strain ATCC 19707 / BCRC 17464 / JCM 30415 / NCIMB 11848 / C-107): metK (Q3J7R5)
- Nitrosomonas europaea (strain ATCC 19718 / CIP 103999 / KCTC 2705 / NBRC 14298): metK (Q82WL2)
- Nitrosomonas eutropha (strain DSM 101675 / C91 / Nm57): metK (Q0AEV7)
- Nitrosospira multiformis (strain ATCC 25196 / NCIMB 11849 / C 71): metK (Q2Y5Z1)
- Nocardia farcinica (strain IFM 10152): metK (Q5YTN0)
- Nocardioides sp. (strain ATCC BAA-499 / JS614): metK (A1SJF9)
- Nostoc punctiforme (strain ATCC 29133 / PCC 73102): metK (B2IUI4)
- Novosphingobium aromaticivorans (strain ATCC 700278 / DSM 12444 / CCUG 56034 / CIP 105152 / NBRC 16084 / F199): metK (Q2GBP1)
- Oceanobacillus iheyensis (strain DSM 14371 / CIP 107618 / JCM 11309 / KCTC 3954 / HTE831): metK (Q8EP05)
- Oenococcus oeni (strain ATCC BAA-331 / PSU-1): metK (Q04FL3)
- Oleidesulfovibrio alaskensis (strain ATCC BAA-1058 / DSM 17464 / G20) (Desulfovibrio alaskensis): metK (Q311V1)
- Oryza sativa subsp. indica (Rice): SAM1 (A2Y053)
- Oryza sativa subsp. japonica (Rice): SAM1 (Q0DKY4), SAM2 (P93438), METK3 (Q9LGU6)
- Ostreococcus lucimarinus (strain CCE9901): METK-1 (A4S779)
- Ostreococcus tauri (Marine green alga): METK (Q00VB2)
- Parabacteroides distasonis (strain ATCC 8503 / DSM 20701 / CIP 104284 / JCM 5825 / NCTC 11152): metK (A6LEL4)
- Paraburkholderia phymatum (strain DSM 17167 / CIP 108236 / LMG 21445 / STM815) (Burkholderia phymatum): metK (B2JJY6)
- Paraburkholderia phytofirmans (strain DSM 17436 / LMG 22146 / PsJN) (Burkholderia phytofirmans): metK (B2T1P7)
- Paraburkholderia xenovorans (strain LB400): metK (Q146W0)
- Paracidovorax citrulli (strain AAC00-1) (Acidovorax citrulli): metK (A1TKT9)
- Paracoccus denitrificans (strain Pd 1222): metK (A1B374)
- Parafrankia sp. (strain EAN1pec): metK (A8LE19)
- Paramagnetospirillum magneticum (strain ATCC 700264 / AMB-1) (Magnetospirillum magneticum): metK (Q2VYQ2)
- Parasynechococcus marenigrum (strain WH8102): metK (Q7U4S6)
- Parvibaculum lavamentivorans (strain DS-1 / DSM 13023 / NCIMB 13966): metK (A7HZ88)
- Pasteurella multocida (strain Pm70): metK (P57897)
- Pectobacterium atrosepticum (strain SCRI 1043 / ATCC BAA-672) (Erwinia carotovora subsp. atroseptica): metK (Q6D081)
- Pectobacterium carotovorum subsp. carotovorum (strain PC1): metK (C6DFI3)
- Pediococcus pentosaceus (strain ATCC 25745 / CCUG 21536 / LMG 10740 / 183-1w): metK (Q03GG8)
- Pelagibacter ubique (strain HTCC1062): metK (Q4FNN1)
- Pelodictyon phaeoclathratiforme (strain DSM 5477 / BU-1): metK (B4SD42)
- Pelotomaculum thermopropionicum (strain DSM 13744 / JCM 10971 / SI): metK (A5CYJ7)
- Petroselinum crispum (Parsley) (Petroselinum hortense): SMS-1 (P31155), SMS-2 (P31156)
- Petrotoga mobilis (strain DSM 10674 / SJ95): metK (A9BHX2)
- Petunia hybrida (Petunia): SAM1 (P48498), SAM2 (Q9SBQ5), SAM3 (Q9SBQ7)
- Phaseolus lunatus (Lima bean) (Phaseolus limensis): SAMS (Q8W3Y4)
- Phocaeicola vulgatus (strain ATCC 8482 / DSM 1447 / JCM 5826 / CCUG 4940 / NBRC 14291 / NCTC 11154) (Bacteroides vulgatus): metK (A6KZL1)
- Photobacterium profundum (strain SS9): metK (Q6LMM8)
- Photorhabdus laumondii subsp. laumondii (strain DSM 15139 / CIP 105565 / TT01) (Photorhabdus luminescens subsp. laumondii): metK (Q7N119)
- Picea sitchensis (Sitka spruce) (Pinus sitchensis): METK1 (A9NUH8), METK2 (A9NYY0), METK3 (A9P2P4)
- Picosynechococcus sp. (strain ATCC 27264 / PCC 7002 / PR-6) (Agmenellum quadruplicatum): metK (B1XPB0)
- Picrophilus torridus (strain ATCC 700027 / DSM 9790 / JCM 10055 / NBRC 100828 / KAW 2/3): mat (Q6L123)
- Pinus banksiana (Jack pine) (Pinus divaricata): METK (P50300)
- Pinus contorta (Shore pine) (Lodgepole pine): SAMS1 (Q9FVG8), SAMS2 (Q9FVG7)
- Pisum sativum (Garden pea) (Lathyrus oleraceus): SAMS1 (P49612), SAMS2 (P49613)
- Polaromonas naphthalenivorans (strain CJ2): metK (A1VK01)
- Polaromonas sp. (strain JS666 / ATCC BAA-500): metK (Q12FG9)
- Polynucleobacter asymbioticus (strain DSM 18221 / CIP 109841 / QLW-P1DMWA-1) (Polynucleobacter necessarius subsp. asymbioticus): metK (A4T0F0)
- Polynucleobacter necessarius subsp. necessarius (strain STIR1): metK (B1XSH9)
- Pongo abelii (Sumatran orangutan) (Pongo pygmaeus abelii): MAT2A (Q5R5H1)
- Populus deltoides (Eastern poplar) (Eastern cottonwood): METK (P47916)
- Populus trichocarpa (Western balsam poplar) (Populus balsamifera subsp. trichocarpa): METK1 (A9P822), METK2 (A9PDZ7), METK3 (A9PEK8), METK4 (A9PHC5), METK5 (A9PHE9)
- Porphyromonas gingivalis (strain ATCC 33277 / DSM 20709 / CIP 103683 / JCM 12257 / NCTC 11834 / 2561): metK (B2RLV1)
- Porphyromonas gingivalis (strain ATCC BAA-308 / W83): metK (Q7MTQ0)
- Prochlorococcus marinus (strain AS9601): metK (A2BPB2)
- Prochlorococcus marinus (strain MIT 9211): metK (A9BDW6)
- Prochlorococcus marinus (strain MIT 9215): metK (A8G2X2)
- Prochlorococcus marinus (strain MIT 9301): metK (A3PB34)
- Prochlorococcus marinus (strain MIT 9303): metK (A2CBU3)
- Prochlorococcus marinus (strain MIT 9312): metK (Q31CL7)
- Prochlorococcus marinus (strain MIT 9313): metK (Q7V5A2)
- Prochlorococcus marinus (strain MIT 9515): metK (A2BUU2)
- Prochlorococcus marinus (strain NATL1A): metK (A2C0F4)
- Prochlorococcus marinus (strain NATL2A): metK (Q46H57)
- Prochlorococcus marinus (strain SARG / CCMP1375 / SS120): metK (Q7VDM7)
- Prochlorococcus marinus subsp. pastoris (strain CCMP1986 / NIES-2087 / MED4): metK (Q7V2Y8)
- Proteus mirabilis (strain HI4320): metK (B4F1A5)
- Pseudoalteromonas atlantica (strain T6c / ATCC BAA-1087): metK (Q15QK1)
- Pseudoalteromonas translucida (strain TAC 125): metK (Q3IDQ1)
- Pseudomonas aeruginosa (strain ATCC 15692 / DSM 22644 / CIP 104116 / JCM 14847 / LMG 12228 / 1C / PRS 101 / PAO1): metK (Q9I5Z0)
- Pseudomonas aeruginosa (strain LESB58): metK (B7V4D3)
- Pseudomonas aeruginosa (strain UCBPP-PA14): metK (Q02TL9)
- Pseudomonas entomophila (strain DSM 28517 / CCUG 61470 / CECT 7985 / L48): metK (Q1I3X6)
- Pseudomonas fluorescens (strain ATCC BAA-477 / NRRL B-23932 / Pf-5): metK (Q4K4I7)
- Pseudomonas fluorescens (strain Pf0-1): metK (Q3K5E8)
- Pseudomonas fluorescens (strain SBW25): metK (C3K3F5)
- Pseudomonas paraeruginosa (strain DSM 24068 / PA7) (Pseudomonas aeruginosa (strain PA7)): metK (A6UZ09)
- Pseudomonas putida (strain ATCC 47054 / DSM 6125 / CFBP 8728 / NCIMB 11950 / KT2440): metK (Q88D60)
- Pseudomonas putida (strain ATCC 700007 / DSM 6899 / JCM 31910 / BCRC 17059 / LMG 24140 / F1): metK (A5WA00)
- Pseudomonas putida (strain GB-1): metK (B0KLZ1)
- Pseudomonas putida (strain W619): metK (B1J2Z8)
- Pseudomonas savastanoi pv. phaseolicola (strain 1448A / Race 6) (Pseudomonas syringae pv. phaseolicola (strain 1448A / Race 6)): metK (Q48CH3)
- Pseudomonas syringae pv. syringae (strain B728a): metK (Q4ZM01)
- Pseudomonas syringae pv. tomato (strain ATCC BAA-871 / DC3000): metK (Q88AK7)
- Pseudothermotoga lettingae (strain ATCC BAA-301 / DSM 14385 / NBRC 107922 / TMO) (Thermotoga lettingae): metK (A8F5B8)
- Psychrobacter arcticus (strain DSM 17307 / VKM B-2377 / 273-4): metK (Q4FTH7)
- Psychrobacter cryohalolentis (strain ATCC BAA-1226 / DSM 17306 / VKM B-2378 / K5): metK (Q1QCH2)
- Psychrobacter sp. (strain PRwf-1): metK (A5WDU0)
- Psychromonas ingrahamii (strain DSM 17664 / CCUG 51855 / 37): metK (A1SZJ9)
- Pyrobaculum aerophilum (strain ATCC 51768 / DSM 7523 / JCM 9630 / CIP 104966 / NBRC 100827 / IM2): mat (Q8ZYP7)
- Pyrobaculum calidifontis (strain DSM 21063 / JCM 11548 / VA1): mat (A3MY01)
- Pyrobaculum islandicum (strain DSM 4184 / JCM 9189 / GEO3): mat (A1RSD7)
- Pyrobaculum neutrophilum (strain DSM 2338 / JCM 9278 / NBRC 100436 / V24Sta) (Thermoproteus neutrophilus): mat (B1YC36)
- Pyrococcus abyssi (strain GE5 / Orsay): mat (Q9V1P7)
- Pyrococcus furiosus (strain ATCC 43587 / DSM 3638 / JCM 8422 / Vc1): mat (Q8TZW1)
- Pyrococcus horikoshii (strain ATCC 700860 / DSM 12428 / JCM 9974 / NBRC 100139 / OT-3): mat (O59488)
- Ralstonia nicotianae (strain ATCC BAA-1114 / GMI1000) (Ralstonia solanacearum): metK (Q8Y347)
- Ralstonia pickettii (strain 12J): metK (B2UD22)
- Rattus norvegicus (Rat): Mat1a (P13444), Mat2a (P18298)
- Rhizorhabdus wittichii (strain DSM 6014 / CCUG 31198 / JCM 15750 / NBRC 105917 / EY 4224 / RW1) (Sphingomonas wittichii): metK (A5VBQ3)
- Rhodococcus erythropolis (strain PR4 / NBRC 100887): metK (C0ZZD4)
- Rhodococcus jostii (strain RHA1): metK (Q0S0L4)
- Rhodococcus opacus (strain B4): metK (C1B4J7)
- Rhodopirellula baltica (strain DSM 10527 / NCIMB 13988 / SH1): metK (Q7URU7)
- Rhodopseudomonas palustris (strain BisB18): metK1 (Q21A46), metK2 (Q20YV7)
- Rhodopseudomonas palustris (strain BisB5): metK (Q13AQ6)
- Rhodopseudomonas palustris (strain HaA2): metK (Q2IZR2)
- Rhodospirillum centenum (strain ATCC 51521 / SW): metK (B6IVL6)
- Rhodospirillum rubrum (strain ATCC 11170 / ATH 1.1.1 / DSM 467 / LMG 4362 / NCIMB 8255 / S1): metK1 (Q2RVX7), metK2 (Q2RMS5)
- Rickettsia akari (strain Hartford): metK (A8GPW6)
- Rickettsia prowazekii (strain Madrid E): metK (P56878)
- Rickettsia typhi (strain ATCC VR-144 / Wilmington): metK (Q9RL99)
- Rippkaea orientalis (strain PCC 8801 / RF-1) (Cyanothece sp. (strain PCC 8801)): metK (B7JX26)
- Roseiflexus castenholzii (strain DSM 13941 / HLO8): metK (A7NFR6)
- Roseiflexus sp. (strain RS-1): metK (A5UQL0)
- Roseobacter denitrificans (strain ATCC 33942 / OCh 114) (Erythrobacter sp. (strain OCh 114)) (Roseobacter denitrificans): metK (Q161H0)
- Ruegeria pomeroyi (strain ATCC 700808 / DSM 15171 / DSS-3) (Silicibacter pomeroyi): metK (Q5LLL2)
- Ruegeria sp. (strain TM1040) (Silicibacter sp.): metK (Q1GK90)
- Ruminiclostridium cellulolyticum (strain ATCC 35319 / DSM 5812 / JCM 6584 / H10) (Clostridium cellulolyticum): metK (B8I4C1)
- Saccharolobus islandicus (strain L.S.2.15 / Lassen #1) (Sulfolobus islandicus): mat (C3MJ04)
- Saccharolobus islandicus (strain M.14.25 / Kamchatka #1) (Sulfolobus islandicus): mat (C3MYC2)
- Saccharolobus islandicus (strain M.16.27) (Sulfolobus islandicus): mat (C3MZQ1)
- Saccharolobus islandicus (strain M.16.4 / Kamchatka #3) (Sulfolobus islandicus): mat (C4KIY2)
- Saccharolobus islandicus (strain Y.G.57.14 / Yellowstone #1) (Sulfolobus islandicus): mat (C3N824)
- Saccharolobus islandicus (strain Y.N.15.51 / Yellowstone #2) (Sulfolobus islandicus): mat (C3NF87)
- Saccharolobus solfataricus (strain ATCC 35092 / DSM 1617 / JCM 11322 / P2) (Sulfolobus solfataricus): mat (Q980S9)
- Saccharomyces cerevisiae (strain ATCC 204508 / S288c) (Baker's yeast): SAM1 (P10659), SAM2 (P19358)
- Saccharophagus degradans (strain 2-40 / ATCC 43961 / DSM 17024): metK (Q21NJ5)
- Salinibacter ruber (strain DSM 13855 / M31): metK (Q2RYY4)
- Salinispora arenicola (strain CNS-205): metK (A8LY25)
- Salinispora tropica (strain ATCC BAA-916 / DSM 44818 / JCM 13857 / NBRC 105044 / CNB-440): metK (A4X626)
- Salmonella agona (strain SL483): metK (B5F5L4)
- Salmonella arizonae (strain ATCC BAA-731 / CDC346-86 / RSK2980): metK (A9MRD1)
- Salmonella choleraesuis (strain SC-B67): metK (Q57K26)
- Salmonella dublin (strain CT_02021853): metK (B5FUK0)
- Salmonella enteritidis PT4 (strain P125109): metK (B5QY66)
- Salmonella gallinarum (strain 287/91 / NCTC 13346): metK (B5RE50)
- Salmonella heidelberg (strain SL476): metK (B4THH4)
- Salmonella newport (strain SL254): metK (B4T5J6)
- Salmonella paratyphi A (strain AKU_12601): metK (B5BFP7)
- Salmonella paratyphi A (strain ATCC 9150 / SARB42): metK (Q5PJJ2)
- Salmonella schwarzengrund (strain CVM19633): metK (B4TV58)
- Salmonella typhi: metK (P66765)
- Salmonella typhimurium (strain LT2 / SGSC1412 / ATCC 700720): metK (P66764)
- Schizosaccharomyces pombe (strain 972 / ATCC 24843) (Fission yeast): sam1 (O60198)
- Serratia proteamaculans (strain 568): metK (A8GIX9)
- Shewanella amazonensis (strain ATCC BAA-1098 / SB2B): metK (A1S9A6)
- Shewanella baltica (strain OS155 / ATCC BAA-1091): metK (A3D0T8)
- Shewanella baltica (strain OS185): metK (A6WS79)
- Shewanella baltica (strain OS195): metK (A9L1M6)
- Shewanella baltica (strain OS223): metK (B8E5U7)
- Shewanella denitrificans (strain OS217 / ATCC BAA-1090 / DSM 15013): metK (Q12QA6)
- Shewanella frigidimarina (strain NCIMB 400): metK (Q087Q9)
- Shewanella halifaxensis (strain HAW-EB4): metK (B0TUB8)
- Shewanella loihica (strain ATCC BAA-1088 / PV-4): metK (A3QAX5)
- Shewanella oneidensis (strain ATCC 700550 / JCM 31522 / CIP 106686 / LMG 19005 / NCIMB 14063 / MR-1): metK (Q8EIB4)
- Shewanella pealeana (strain ATCC 700345 / ANG-SQ1): metK (A8H0M7)
- Shewanella piezotolerans (strain WP3 / JCM 13877): metK (B8CU43)
- Shewanella putrefaciens (strain CN-32 / ATCC BAA-453): metK (A4Y3R7)
- Shewanella sediminis (strain HAW-EB3): metK (A8FRL1)
- Shewanella sp. (strain ANA-3): metK (A0L0K9)
- Shewanella sp. (strain MR-4): metK (Q0HM65)
- Shewanella sp. (strain MR-7): metK (Q0HRM1)
- Shewanella sp. (strain W3-18-1): metK (A1RN71)
- Shewanella woodyi (strain ATCC 51908 / MS32): metK (B1KF18)
- Shigella boydii serotype 18 (strain CDC 3083-94 / BS512): metK (B2U0W2)
- Shigella boydii serotype 4 (strain Sb227): metK (Q31WK4)
- Shigella dysenteriae serotype 1 (strain Sd197): metK (Q32C11)
- Shigella flexneri: metK (P0A820)
- Shigella flexneri serotype 5b (strain 8401): metK (Q0T0V0)
- Shigella sonnei (strain Ss046): metK (Q3YXS9)
- Shouchella clausii (strain KSM-K16) (Alkalihalobacillus clausii): metK (Q5WDZ8)
- Sodalis glossinidius (strain morsitans): metK (Q2NRD1)
- Solanum lycopersicum (Tomato) (Lycopersicon esculentum): SAM1 (P43280), SAM2 (P43281), SAM3 (P43282)
- Solanum palustre (Non-tuber-performing potato) (Solanum brevidens): SAMS (Q6GV10)
- Solanum tuberosum (Potato): METK1 (Q307Y9), METK2 (Q38JH8)
- Solidesulfovibrio magneticus (strain ATCC 700980 / DSM 13731 / RS-1) (Desulfovibrio magneticus): metK (C4XPZ6)
- Sorangium cellulosum (strain So ce56) (Polyangium cellulosum (strain So ce56)): metK (A9EXT3)
- Sphingopyxis alaskensis (strain DSM 13593 / LMG 18877 / RB2256) (Sphingomonas alaskensis): metK (Q1GND0)
- Staphylococcus aureus: metK (P50307)
- Staphylococcus aureus (strain COL): metK (Q5HEY9)
- Staphylococcus aureus (strain JH1): metK (A6U2Q1)
- Staphylococcus aureus (strain JH9): metK (A5ITV6)
- Staphylococcus aureus (strain MRSA252): metK (Q6GFR6)
- Staphylococcus aureus (strain MSSA476): metK (Q6G8E3)
- Staphylococcus aureus (strain MW2): metK (Q8NVZ9)
- Staphylococcus aureus (strain Mu3 / ATCC 700698): metK (A7X3N2)
- Staphylococcus aureus (strain Mu50 / ATCC 700699): metK (P66766)
- Staphylococcus aureus (strain N315): metK (P66767)
- Staphylococcus aureus (strain NCTC 8325 / PS 47): metK (Q2G1W4)
- Staphylococcus aureus (strain Newman): metK (A6QHX0)
- Staphylococcus aureus (strain USA300 / TCH1516): metK (A8Z4L2)
- Staphylococcus aureus (strain USA300): metK (Q2FFV6)
- Staphylococcus aureus (strain bovine RF122 / ET3-1): metK (Q2YTK1)
- Staphylococcus carnosus (strain TM300): metK (B9DN19)
- Staphylococcus epidermidis (strain ATCC 12228 / FDA PCI 1200): metK (Q8CNT5)
- Staphylococcus epidermidis (strain ATCC 35984 / DSM 28319 / BCRC 17069 / CCUG 31568 / BM 3577 / RP62A): metK (Q5HNB8)
- Staphylococcus haemolyticus (strain JCSC1435): metK (Q4L7C7)
- Staphylococcus saprophyticus subsp. saprophyticus (strain ATCC 15305 / DSM 20229 / NCIMB 8711 / NCTC 7292 / S-41): metK (Q49YL6)
- Stenotrophomonas maltophilia (strain K279a): metK (B2FPC7)
- Stenotrophomonas maltophilia (strain R551-3): metK (B4SK03)
- Streptococcus agalactiae serotype III (strain NEM316): metK (Q8E5Y0)
- Streptococcus agalactiae serotype Ia (strain ATCC 27591 / A909 / CDC SS700): metK (Q3K1M7)
- Streptococcus agalactiae serotype V (strain ATCC BAA-611 / 2603 V/R): metK (Q8E0A3)
- Streptococcus equi subsp. equi (strain 4047): metK (C0M9M7)
- Streptococcus equi subsp. zooepidemicus (strain H70): metK (C0MCM1)
- Streptococcus equi subsp. zooepidemicus (strain MGCS10565): metK (B4U228)
- Streptococcus gordonii (strain Challis / ATCC 35105 / BCRC 15272 / CH1 / DL1 / V288): metK (A8AWW6)
- Streptococcus mutans serotype c (strain ATCC 700610 / UA159): metK (Q8DT23)
- Streptococcus pneumoniae (strain 70585): metK (C1C6A5)
- Streptococcus pneumoniae (strain ATCC 700669 / Spain 23F-1): metK (B8ZNB7)
- Streptococcus pneumoniae (strain ATCC BAA-255 / R6): metK (Q8DQH0)
- Streptococcus pneumoniae (strain CGSP14): metK (B2INE5)
- Streptococcus pneumoniae (strain Hungary19A-6): metK (B1IAT8)
- Streptococcus pneumoniae (strain JJA): metK (C1CDB0)
- Streptococcus pneumoniae (strain P1031): metK (C1CJL0)
- Streptococcus pneumoniae (strain Taiwan19F-14): metK (C1CQM2)
- Streptococcus pneumoniae serotype 19F (strain G54): metK (B5E364)
- Streptococcus pneumoniae serotype 2 (strain D39 / NCTC 7466): metK (Q04LE0)
- Streptococcus pneumoniae serotype 4 (strain ATCC BAA-334 / TIGR4): metK (Q97RN9)
- Streptococcus pyogenes serotype M1: metK (Q99Z77)
- Streptococcus pyogenes serotype M12 (strain MGAS2096): metK (Q1JB36)
- Streptococcus pyogenes serotype M12 (strain MGAS9429): metK (Q1JL80)
- Streptococcus pyogenes serotype M18 (strain MGAS8232): metK (Q8P0G6)
- Streptococcus pyogenes serotype M2 (strain MGAS10270): metK (Q1JGA1)
- Streptococcus pyogenes serotype M28 (strain MGAS6180): metK (Q48SU7)
- Streptococcus pyogenes serotype M3 (strain ATCC BAA-595 / MGAS315): metK (P0DF54)
- Streptococcus pyogenes serotype M3 (strain SSI-1): metK (P0DF55)
- Streptococcus pyogenes serotype M4 (strain MGAS10750): metK (Q1J626)
- Streptococcus pyogenes serotype M49 (strain NZ131): metK (B5XM14)
- Streptococcus pyogenes serotype M5 (strain Manfredo): metK (A2RE06)
- Streptococcus pyogenes serotype M6 (strain ATCC BAA-946 / MGAS10394): metK (Q5XBJ6)
- Streptococcus sanguinis (strain SK36): metK (A3CNY4)
- Streptococcus suis (strain 05ZYH33): metK (A4VWU8)
- Streptococcus suis (strain 98HAH33): metK (A4W351)
- Streptococcus thermophilus (strain ATCC BAA-250 / LMG 18311): metK (Q5M434)
- Streptococcus thermophilus (strain CNRZ 1066): metK (Q5LZI0)
- Streptococcus uberis (strain ATCC BAA-854 / 0140J): metK (B9DSM6)
- Streptomyces avermitilis (strain ATCC 31267 / DSM 46492 / JCM 5070 / NBRC 14893 / NCIMB 12804 / NRRL 8165 / MA-4680): metK (Q827Q0)
- Streptomyces coelicolor (strain ATCC BAA-471 / A3(2) / M145): metK (Q9L0Y3)
- Streptomyces fradiae (Streptomyces roseoflavus): metK (Q938W7)
- Streptomyces griseus subsp. griseus (strain JCM 4626 / CBS 651.72 / NBRC 13350 / KCC S-0626 / ISP 5235): metK (B1W470)
- Streptomyces spectabilis: metK (Q9X4Q2)
- Stutzerimonas stutzeri (strain A1501) (Pseudomonas stutzeri): metK (A4VRE8)
- Suaeda salsa (Narrow-saline seepweed) (Chenopodium salsum): METK2 (Q9FPL6)
- Sulfolobus acidocaldarius (strain ATCC 33909 / DSM 639 / JCM 8929 / NBRC 15157 / NCIMB 11770): mat (Q4JAL1)
- Sulfurimonas denitrificans (strain ATCC 33889 / DSM 1251) (Thiomicrospira denitrificans (strain ATCC 33889 / DSM 1251)): metK (Q30PN0)
- Sulfurisphaera tokodaii (strain DSM 16993 / JCM 10545 / NBRC 100140 / 7) (Sulfolobus tokodaii): mat (Q976F3)
- Sulfurovum sp. (strain NBC37-1): metK (A6QBY6)
- Symbiobacterium thermophilum (strain DSM 24528 / JCM 14929 / IAM 14863 / T): metK (Q67T90)
- Synechococcus elongatus (strain ATCC 33912 / PCC 7942 / FACHB-805) (Anacystis nidulans R2): metK (Q31KC6)
- Synechococcus sp. (strain ATCC 27144 / PCC 6301 / SAUG 1402/1) (Anacystis nidulans): metK (Q5N1I9)
- Synechococcus sp. (strain CC9311): metK (Q0ICR7)
- Synechococcus sp. (strain CC9605): metK (Q3AME2)
- Synechococcus sp. (strain CC9902): metK (Q3AWE6)
- Synechococcus sp. (strain JA-2-3B'a(2-13)) (Cyanobacteria bacterium Yellowstone B-Prime): metK (Q2JIN3)
- Synechococcus sp. (strain JA-3-3Ab) (Cyanobacteria bacterium Yellowstone A-Prime): metK (Q2JV74)
- Synechococcus sp. (strain RCC307): metK (A5GR07)
- Synechococcus sp. (strain WH7803): metK (A5GJ24)
- Synechocystis sp. (strain ATCC 27184 / PCC 6803 / Kazusa): metK (P72871)
- Syntrophobacter fumaroxidans (strain DSM 10017 / MPOB): metK (A0LF65)
- Syntrophomonas wolfei subsp. wolfei (strain DSM 2245B / Goettingen): metK (Q0AXL1)
- Syntrophotalea carbinolica (strain DSM 2380 / NBRC 103641 / GraBd1) (Pelobacter carbinolicus): metK (Q3A388)
- Teredinibacter turnerae (strain ATCC 39867 / T7901): metK (C5BTQ4)
- Thermoanaerobacter pseudethanolicus (strain ATCC 33223 / 39E) (Clostridium thermohydrosulfuricum): metK (B0KC73)
- Thermobifida fusca (strain YX): metK (Q47R14)
- Thermococcus gammatolerans (strain DSM 15229 / JCM 11827 / EJ3): mat (C5A4B7)
- Thermococcus kodakarensis (strain ATCC BAA-918 / JCM 12380 / KOD1) (Pyrococcus kodakaraensis (strain KOD1)): mat (Q5JF22)
- Thermococcus onnurineus (strain NA1): mat (B6YUL1)
- Thermoplasma acidophilum (strain ATCC 25905 / DSM 1728 / JCM 9062 / NBRC 15155 / AMRC-C165): mat (Q9HM12)
- Thermoplasma volcanium (strain ATCC 51530 / DSM 4299 / JCM 9571 / NBRC 15438 / GSS1): mat (Q97CT6)
- Thermosipho africanus (strain TCF52B): metK (B7IEV2)
- Thermosipho melanesiensis (strain DSM 12029 / CIP 104789 / BI429): metK (A6LNU4)
- Thermosynechococcus vestitus (strain NIES-2133 / IAM M-273 / BP-1): metK (Q8DK88)
- Thermotoga maritima (strain ATCC 43589 / DSM 3109 / JCM 10099 / NBRC 100826 / MSB8): metK (Q9X1Y8)
- Thermotoga neapolitana (strain ATCC 49049 / DSM 4359 / NBRC 107923 / NS-E): metK (B9K7H2)
- Thermotoga petrophila (strain ATCC BAA-488 / DSM 13995 / JCM 10881 / RKU-1): metK (A5ILS4)
- Thermotoga sp. (strain RQ2): metK (B1LB17)
- Thermus thermophilus (strain ATCC 27634 / DSM 579 / HB8): metK (Q5SHT8)
- Thermus thermophilus (strain ATCC BAA-163 / DSM 7039 / HB27): metK (Q72I53)
- Thiobacillus denitrificans (strain ATCC 25259 / T1): metK (Q3SFY2)
- Treponema denticola (strain ATCC 35405 / DSM 14222 / CIP 103919 / JCM 8153 / KCTC 15104): metK (Q73JR4)
- Treponema pallidum (strain DSM 117211 / Nichols): metK (O83772)
- Treponema pallidum subsp. pallidum (strain SS14): metK (B2S433)
- Trichodesmium erythraeum (strain IMS101): metK (Q10VU5)
- Trichormus variabilis (strain ATCC 29413 / PCC 7937) (Anabaena variabilis): metK (Q3MF32)
- Triticum aestivum (Wheat): SAMS (B0LXM0)
- Triticum monococcum (Einkorn wheat) (Crithodium monococcum): SAMS1 (A6XMY9)
- Tropheryma whipplei (strain TW08/27) (Whipple's bacillus): metK (Q83HT7)
- Tropheryma whipplei (strain Twist) (Whipple's bacillus): metK (Q83GE4)
- Variovorax paradoxus (strain S110): metK (C5CQF1)
- Verminephrobacter eiseniae (strain EF01-2): metK (A1WSC8)
- Vibrio atlanticus (strain LGP32) (Vibrio splendidus (strain Mel32)): metK (B7VKB3)
- Vibrio campbellii (strain ATCC BAA-1116): metK (A7MTQ7)
- Vibrio cholerae serotype O1 (strain ATCC 39315 / El Tor Inaba N16961): metK (Q9KUP3)
- Vibrio cholerae serotype O1 (strain ATCC 39541 / Classical Ogawa 395 / O395): metK (A5F9H4)
- Vibrio cholerae serotype O1 (strain M66-2): metK (C3LRY9)
- Vibrio parahaemolyticus serotype O3:K6 (strain RIMD 2210633): metK (Q87LK6)
- Vibrio vulnificus (strain CMCP6): metK (Q8DCA3)
- Vibrio vulnificus (strain YJ016): metK (Q7MHK6)
- Vitis vinifera (Grape): METK1 (A7PQS0), METK2 (A7NVX9), METK3 (A7QJG1), METK4 (A7PRJ6), METK5 (A7Q0V4)
- Wigglesworthia glossinidia brevipalpis: metK (Q8D2N8)
- Wolinella succinogenes (strain ATCC 29543 / DSM 1740 / CCUG 13145 / JCM 31913 / LMG 7466 / NCTC 11488 / FDC 602W) (Vibrio succinogenes): metK (Q7M7Z2)
- Xanthomonas campestris pv. campestris (strain 8004): metK (Q4UR08)
- Xanthomonas campestris pv. campestris (strain ATCC 33913 / DSM 3586 / NCPPB 528 / LMG 568 / P 25): metK (Q8PCH3)
- Xanthomonas campestris pv. campestris (strain B100): metK (B0RV66)
- Xanthomonas citri pv. citri (strain 306): metK (Q8PP75)
- Xanthomonas euvesicatoria pv. vesicatoria (strain 85-10) (Xanthomonas campestris pv. vesicatoria): metK (Q3BXB7)
- Xanthomonas oryzae pv. oryzae (strain KACC10331 / KXO85): metK (Q5GW76)
- Xanthomonas oryzae pv. oryzae (strain MAFF 311018): metK (Q2NZF1)
- Xanthomonas oryzae pv. oryzae (strain PXO99A): metK (B2SPP5)
- Xylella fastidiosa (strain 9a5c): metK (Q9PGB0)
- Xylella fastidiosa (strain M12): metK (B0U4E7)
- Xylella fastidiosa (strain M23): metK (B2I898)
- Xylella fastidiosa (strain Temecula1 / ATCC 700964): metK (Q87AY6)
- Yersinia enterocolitica serotype O:8 / biotype 1B (strain NCTC 13174 / 8081): metK (A1JPS4)
- Yersinia pestis: metK (Q8ZHG7)
- Yersinia pestis (strain Pestoides F): metK (A4TI83)
- Yersinia pestis bv. Antiqua (strain Angola): metK (A9R314)
- Yersinia pestis bv. Antiqua (strain Antiqua): metK (Q1CB69)
- Yersinia pestis bv. Antiqua (strain Nepal516): metK (Q1CEX6)
- Yersinia pseudotuberculosis serotype I (strain IP32953): metK (Q666P5)
- Yersinia pseudotuberculosis serotype IB (strain PB1/+): metK (B2K0S7)
- Yersinia pseudotuberculosis serotype O:1b (strain IP 31758): metK (A7FEZ7)
- Yersinia pseudotuberculosis serotype O:3 (strain YPIII): metK (B1JNQ2)
- Zea mays (Maize): METK (P80616)
- Zymomonas mobilis subsp. mobilis (strain ATCC 31821 / ZM4 / CP4): metK (Q5NQV7)

This is EC 2.5.1.6, methionine adenosyltransferase.
Other names: AdoMet synthetase; S-adenosylmethionine synthetase
Class: Transferases (EC 2.-.-.-) > Transferring alkyl or aryl groups, other than methyl groups (EC 2.5.-.-) > Transferring alkyl or aryl groups, other than methyl groups (EC 2.5.1.-)
Comments:
- Formerly EC 2.4.2.13. (part 2 of 2)
